L-threonine degradation via oxydo-reductase pathway in Escherichia coli O157:H7

Class: Amino-acid degradation

Sub-pathway: glycine from L-threonine
Step 1 of 2: L-threonine 3-dehydrogenase, gene tdh (Z5043), UniProt Q8XEJ1, EC 1.1.1.103
  L-threonine + NAD(+) = (2S)-2-amino-3-oxobutanoate + NADH + H(+) [RHEA:13161]
  Cofactors: Zn(2+)
  Location: Cytoplasm
  Evidence for the pathway: by sequence model
Step 2 of 2: 2-amino-3-ketobutyrate coenzyme A ligase, gene kbl (Z5044), UniProt P0AB78, EC 2.3.1.29
  glycine + acetyl-CoA = (2S)-2-amino-3-oxobutanoate + CoA [RHEA:20736]
  Cofactors: pyridoxal 5'-phosphate
  Function: Catalyzes the cleavage of 2-amino-3-ketobutyrate to glycine and acetyl-CoA.
  Evidence for the pathway: by sequence model
